# Varespladib sodium (USAN)
KEGG drug D06283

## Properties
* Formula: C21H19N2O5. Na
* Exact mass: 402.1192
* Mol weight: 402.37

## Efficacy
* Anti-inflammatory, Secretory phospholipase A2 inhibitor

## Targets
* PLA2G
* PLA2G7 (LP-PLA2)

## Pathways of the targets
* Fat digestion and absorption (hsa04975)

## Classification
* Target-based classification of drugs > Enzymes > Hydrolases (EC3) > Carboxylic-ester hydrolases > PLA2G
* Target-based classification of drugs > Enzymes > Hydrolases (EC3) > Carboxylic-ester hydrolases > PLA2G7 (LP-PLA2)

## Comment
* Treatment of sepsis
* Chemical structure group: DG01394

## Cross-references
* CAS: 172733-42-5
* PubChem: 47207940
* LigandBox: D06283
